MNXR105519: Amino Acid-Polyamine-Organocation (APC)

Reaction: L-alanine (MNXM1105732) [side 1] + L-phenylalanine (MNXM741664) [side 2] = L-alanine (MNXM1105732) [side 2] + L-phenylalanine (MNXM741664) [side 1]
Mass and charge balanced. Transport between compartments.
Compounds:
- L-alanine (MNXM1105732; chebi:57972), C3H7NO2, charge 0, SMILES C[C@H]([NH3+])C(=O)[O-]
- L-phenylalanine (MNXM741664; chebi:58095), C9H11NO2, charge 0, SMILES [NH3+][C@@H](CC1=CC=CC=C1)C(=O)[O-]
EC numbers: 2.A.3.8.1

The same reaction in each source database:
- BiGG r1562 (Amino Acid-Polyamine-Organocation (APC)): L-Alanine [cytosol] + L-Phenylalanine [extracellular] = L-Phenylalanine [cytosol] + L-Alanine [extracellular]
- Rhea 71043: L-phenylalanine(out) + L-alanine(in) = L-phenylalanine(in) + L-alanine(out)
- VMH r1562: L-alanine [extracellular] + L-phenylalanine [cytosol] => L-alanine [cytosol] + L-phenylalanine [extracellular]
